regulation of glutamate uptake involved in transmission of nerve impulse enabled by slc1a2b Drer
Organism: Danio rerio
Type: Gene Ontology causal activity model
Gene products: slc1a2b

Activities in causal order:
1. activity of slc1a2b [mutant phenotype: PMID 34716961]
   occurs in: astrocyte [PMID 34716961]
   is causally upstream of or within step 2 (regulation of glutamate uptake involved in transmission of nerve impulse) [mutant phenotype: PMID 34716961]
2. regulation of glutamate uptake involved in transmission of nerve impulse
   occurs in: brain [PMID 34716961]